ykgR
Escherichia coli K-12 MG1655, RegulonDB 14.5

Location: 313141-313242, reverse strand
Promoter sequences: the transcription start is the capital letter

Genes in order:
1. ykgR (b4671): uncharacterized membrane protein YkgR

Transcription units:
- ykgR, from promoter ykgRp (sigma70), start -43 from ykgR, sequence ctattcaaatttgtgatacatgtcaaaaaattggttgaccaaactcgttatttatataagGgcacttacgaagtgcactct; activated by CRP-cyclic-AMP. Strong evidence, PMID 19734316.
